One subsystem of Salb-GEM, a genome-scale metabolic model of Streptomyces albus J1074: 1 reaction and 1 gene.
The model file names no subsystems; reactions are grouped by the subsystem or pathway that their identifiers have in BiGG, VMH, KEGG or MetaCyc, so a group may be only a fragment of its pathway.

1. pyridoxal reductase;pyridoxine 4-dehydrogenase/pyridoxal reductase, EC 1.1.1.65
   NADP+ + Pyridoxine <=> H+ + NADPH + Pyridoxal  (cytoplasm)
   Genes: XNR_2386
   Note: Included by getModelFromHomology

Subsystem: Vitamin B6 metabolism